SARM1 (Homo sapiens): relations recorded in Comparative Toxicogenomics Database
Pathway Commons computed the links between genes from records about chemicals. Many just mean that two genes share a chemical or a treatment in the cited papers.

SARM1 has its expression controlled by FGF2 [PMID 37664457].
SARM1 is affected by 2-methylcholine [PMID 21179406]; Arsenic Trioxide [PMID 20458559]; CGP 52608 [PMID 28238834]; acrolein [PMID 32699268]; alpha-pinene [PMID 32699268]; aristolochic acid A [PMID 33212167]; atrazine [PMID 22378314, 25929836]; benzo[a]pyrene [PMID 27901495, 32234424]; cadmium dichloride [PMID 25596134]; chloroacetaldehyde [PMID 25596134]; cisplatin [PMID 27392435]; cyclosporin A [PMID 25596134]; dioxygen [PMID 25596134]; graphene oxide [PMID 33219560]; ozone [PMID 32699268]; potassium chromate [PMID 22714537]; silicon dioxide [PMID 25895662]; sodium arsenite [PMID 28589171, 29301061, 34032870, 36209798]; sunitinib [PMID 31533062]; tunicamycin [PMID 29453283]; urethane [PMID 28818685]; volatile organic compound [PMID 32699268].
SARM1 is in a complex with RORA.